SynGO synapse annotation of Git1
GO-CAM causal activity model. Organism: Mus musculus.
Rationale: Immunohistochemical (IHC) staining on the P18-21 calyx of Held shows GIT1 and VLGUT1 co-localize (Figure S1a). Experimental description: Authors don't explicitly mention the species used in imaging assays at Figure S1, but all experiments are done in mice (from M&M). Abstract mentions mouse explicitly; "Here, we demonstrate that presynaptic deletion of the two G protein-coupled receptor kinase-interacting proteins (GITs), GIT1 and GIT2, at the mouse calyx of Held leads to a large increase in AP-evoked release with no change in the readily releasable pool size." antibody: monoclonal Mouse anti-GIT1, N39B/8, NeuroMab
Gene products: Git1

Annotated activities:
1. activity of Git1 [confocal microscopy, immunodetection assay: PMID 26637799]
   occurs in: presynapse (part of calyx of Held) [PMID 26637799]